Reaction: Na(+) (MNXM27) [side 1] + L-homoserine (MNXM353) [side 1] + L-glutamine (MNXM37) [side 2] = Na(+) (MNXM27) [side 2] + L-homoserine (MNXM353) [side 2] + L-glutamine (MNXM37) [side 1]
Mass and charge balanced. Transport between compartments.
Compounds:
- Na(+) (MNXM27; chebi:29101), Na, charge 1, SMILES [Na+]
- L-homoserine (MNXM353; chebi:57476), C4H9NO3, charge 0, SMILES [NH3+][C@@H](CCO)C(=O)[O-]
- L-glutamine (MNXM37; chebi:58359), C5H10N2O3, charge 0, SMILES NC(=O)CC[C@H]([NH3+])C(=O)[O-]

The same reaction in each source database:
- BiGG: L-Homoserine [cytosol] + Sodium [cytosol] + L-Glutamine [extracellular] = L-Glutamine [cytosol] + L-Homoserine [extracellular] + Sodium [extracellular]
- VMH: Sodium [extracellular] + L-glutamine [cytosol] + L-homoserine [extracellular] => Sodium [cytosol] + L-glutamine [extracellular] + L-homoserine [cytosol]

Names: Y+LAT2 Utilized transport

Source identifiers: BiGG r1884, VMH r1884
MetaNetX MNXR105796
